Pathway figure: Composition, Biogenesis, and functions of extracellular vesicles (EVs)
Paper: Small Extracellular Vesicles from Neural Cells: Physiological and Pathological Roles, and Potential in Neurodegenerative Therapy. Muhammad Waqas Salim, et al. Adv Healthc Mater. 2026 Apr 06;15(21). PMC13241478, F1

Caption: Composition, Biogenesis, and functions of extracellular vesicles (EVs). (A) Composition of EV showing diverse biomolecules, including lipids, proteins, nucleic acids, and metabolites (B) Biogenesis of EVs: (i) Exosomes are generated through the endosomal pathway, where multivesicular bodies fuse with the plasma membrane to release intraluminal vesicles. (ii) Ectosomes are formed by direct outward budding of the plasma membrane. (iii) Apoptotic bodies arise during membrane blebbing of dying cells. (C) Neural cell–derived EVs play their role in key physiological functions, including synaptic modulation, axonal maintenance, and neurotransmission by neuron‐derived EVs [10], neurotrophic, metabolic, and antioxidant support by astrocyte‐derived EVs [11], myelin maintenance and metabolic support by oligodendrocyte‐derived EVs [12] immune regulation and inflammation control by microglia‐derived EVs [13], and promotion of neurogenesis by neural stem cell‐derived EVs [14]. This image was created using Biorender.com
